Reaction: NAD+ + CO2 + D-Glycerate <-> NADH + H+ + 2-Hydroxy-3-oxosuccinate (SABIO-RK)